Escherichia coli K-12 MG1655: enzymatic reactions outside pathways, EC 4.4

Source: EcoCyc

Reactions:
- L-selenocysteine + Selenium-Carrier-Protein-L-Cysteine => L-alanine + Selenium-Carrier-Protein-S-selanyl-L-Cysteine (EC 4.4.1.16; RXN0-7442)
   enzyme: selenocysteine lyase, encoded by sufS (b1680); cofactors: pyridoxal 5'-phosphate; evidence: experimental, PMID 10329673
- D-cysteine + H2O => ammonium + pyruvate + hydrogen sulfide (EC 4.4.1.15; DCYSDESULF-RXN)
   enzyme: D-cysteine desulfhydrase, PLP-dependent, encoded by dcyD (b1919); cofactors: pyridoxal 5'-phosphate; inhibited by D-cysteine, L-cysteine (mixed), L-cysteine, Ag+, p-chloromercuribenzoate, L-penicillamine, D-penicillamine, phenylhydrazine, hydroxylamine, Hg2+, Zn2+; Km 3-chloro-D-alanine 910 µM, S-carboxymethyl-D-cysteine 830 µM, lanthionine 110 µM, DL-selenocystine 40 µM, D-cystathionine 290 µM, D-cystine 270 µM, S-benzyl-D-cysteine 280 µM, S-phenyl-D-cysteine 220 µM, S-methyl-D-cysteine 500 µM, S-ethyl-L-cysteine 420 µM, S-propyl-D-cysteine 230 µM, sn-butyl-D-cysteine 240 µM, D-cysteine 150 µM; kcat 3-chloro-D-alanine 281 /s, D-cysteine 72 /s; evidence: experimental, PMID 3908101, 11527960. Note: The enzyme has been characterized in E. coli strain W3110 ΔtrpED102/F'ΔtrpED102, but is present in small amounts in other E. coli strains [PMID 3908101].  Although the purified enzyme catalyzes the α,β elimination reaction with 3-chloro-D-alanine, it does not appear to occur in vivo [PMID 3132906].
- L-cysteine + H2O => pyruvate + ammonium + hydrogen sulfide (EC 4.4.1.1, 4.4.1.28; LCYSDESULF-RXN)
   enzyme: L-cysteine desulfhydrase, encoded by malY (b1622); cofactors: pyridoxal 5'-phosphate; Km L-cysteine 2100 µM; kcat L-cysteine 0.075 /s; evidence: experimental, PMID 16000837, 29592871
   enzyme: L-cysteine desulfhydrase, encoded by cysK (b2414); evidence: experimental, PMID 16000837
   enzyme: L-cysteine desulfhydrase, encoded by tnaA (b3708); evidence: experimental, PMID 12883870
   enzyme: L-cysteine desulfhydrase, encoded by cysM (b2421); evidence: experimental, PMID 16000837, 31617110
   enzyme: L-cysteine desulfhydrase, encoded by metC (b3008); cofactors: pyridoxal 5'-phosphate; Km D-serine 15260 µM, L-serine 1240 µM, L-cysteine 2100 µM, L-cysteine 240 µM; kcat D-serine 1.00167 /s, L-serine 1.15333 /s, L-cysteine 3.2 /s, L-cysteine 0.49 /s, L-cysteine 2.16667 /s; evidence: experimental, PMID 12883870, 8663055, 21958132, 29592871. Note: The optimum pH and temperature for the D-serine dehydratase activity were determined to be 10.0 and 50°C [PMID 29592871].
   enzyme: L-cysteine desulfidase, encoded by cyuA (b4470); inhibited by N-acetyl-L-cysteine (competitive), D-cysteine (competitive), L-homocysteine (competitive), cysteamine (competitive); Km L-cysteine 200 µM; evidence: experimental, PMID 28488255, 27435271, 28607157, 35377168
